# MYCN (MYCN proto-oncogene, bHLH transcription factor)

Organism: Homo sapiens
Source: OmniPath curated transcription factor targets

Targets, with the resources that list them (95):
- ABCB1 (ATP binding cassette subfamily B member 1): CollecTRI, DoRothEA, ExTRI, GEREDB, NTNU.Curated, SIGNOR, TRRUST; PMID 12819037, 7923112
- ABCC1 (ATP binding cassette subfamily C member 1 (ABCC1 blood group)): CollecTRI, DoRothEA, ExTRI, NTNU.Curated, SIGNOR, TRRUST; PMID 10348353, 14737110, 7923112, 9516823
- ACOT4 (acyl-CoA thioesterase 4): CollecTRI, DoRothEA, HTRI, HTRIdb; PMID 16093321
- AKAP10 (A-kinase anchoring protein 10): CollecTRI, DoRothEA, HTRI, HTRIdb; PMID 16093321
- ANO2 (anoctamin 2): CollecTRI, DoRothEA, HTRI, HTRIdb; PMID 16093321
- APBB3 (amyloid beta precursor protein binding family B member 3): CollecTRI, DoRothEA, HTRI, HTRIdb; PMID 16093321
- APEX1 (apurinic/apyrimidinic endodeoxyribonuclease 1): CollecTRI, DoRothEA, HTRI, HTRIdb; PMID 16093321
- BAX (BCL2 associated X, apoptosis regulator): CollecTRI, DoRothEA, GEREDB, TRRUST; PMID 10050884, 11107122, 19885598
- BIRC5 (baculoviral IAP repeat containing 5): CollecTRI, DoRothEA, ExTRI, NTNU.Curated, TRRUST; PMID 22703967
- BMI1 (BMI1 proto-oncogene, polycomb ring finger): CollecTRI, DoRothEA, ExTRI, NTNU.Curated, TRRUST; PMID 20190806, 21856782
- BTC (betacellulin): CollecTRI, DoRothEA, HTRI, HTRIdb; PMID 16093321
- CALN1 (calneuron 1): CollecTRI, DoRothEA, HTRI, HTRIdb; PMID 16093321
- CD44 (CD44 molecule (IN blood group)): CollecTRI, DoRothEA, GEREDB, TRRUST; PMID 19885598
- CDK3 (cyclin dependent kinase 3): CollecTRI, DoRothEA, HTRI, HTRIdb; PMID 16093321
- CDKN1A (cyclin dependent kinase inhibitor 1A): CollecTRI, DoRothEA, TRRUST; PMID 19885598
- CDKN1B (cyclin dependent kinase inhibitor 1B): CollecTRI, DoRothEA, GEREDB, TRRUST; PMID 14691455, 16618721
- CHN1 (chimerin 1): CollecTRI, DoRothEA, HTRI, HTRIdb; PMID 16093321
- CIITA (class II major histocompatibility complex transactivator): CollecTRI, DoRothEA, TRRUST; PMID 12107114
- CLU (clusterin): CollecTRI, DoRothEA, ExTRI, NTNU.Curated, TRRUST; PMID 23362253
- COL11A1 (collagen type XI alpha 1 chain): CollecTRI, DoRothEA, HTRI, HTRIdb; PMID 16093321
- CREB5 (cAMP responsive element binding protein 5): CollecTRI, DoRothEA, HTRI, HTRIdb, ReMap; PMID 16093321
- CTSD (cathepsin D): CollecTRI, DoRothEA, DoRothEA-A, HOCOMOCO, HTRI, HTRIdb, SIGNOR, TRRUST; PMID 18566016
- DBH (dopamine beta-hydroxylase): CollecTRI, DoRothEA, HTRI, HTRIdb; PMID 20009769
- DDB1 (damage specific DNA binding protein 1): CollecTRI, DoRothEA, TRRUST; PMID 12527763
- DKK3 (dickkopf Wnt signaling pathway inhibitor 3): CollecTRI, DoRothEA, ExTRI, NTNU.Curated, TRRUST; PMID 18059033, 21796614
- DUSP8 (dual specificity phosphatase 8): CollecTRI, DoRothEA, HTRI, HTRIdb; PMID 16093321
- EFNB3 (ephrin B3): CollecTRI, DoRothEA, GEREDB, TRRUST; PMID 19885598
- EGFR (epidermal growth factor receptor): CollecTRI, DoRothEA, HTRI, HTRIdb, ReMap; PMID 16093321
- EOMES (eomesodermin): CollecTRI, DoRothEA, HTRI, HTRIdb; PMID 16093321
- FGFRL1 (fibroblast growth factor receptor like 1): CollecTRI, DoRothEA, HTRI, HTRIdb; PMID 16093321
- FZD7 (frizzled class receptor 7): CollecTRI, DoRothEA, HTRI, HTRIdb; PMID 16093321
- GALNT14 (polypeptide N-acetylgalactosaminyltransferase 14): CollecTRI, DoRothEA, HOCOMOCO, HTRI, HTRIdb, JASPAR; PMID 16093321
- GRHL1 (grainyhead like transcription factor 1): CollecTRI, DoRothEA, ExTRI, NTNU.Curated, TRRUST; PMID 24419085
- GRIN2A (glutamate ionotropic receptor NMDA type subunit 2A): CollecTRI, DoRothEA, HTRI, HTRIdb; PMID 16093321
- HDAC2 (histone deacetylase 2): CollecTRI, DoRothEA, GEREDB, TRRUST; PMID 20697349
- HLA-A (major histocompatibility complex, class I, A): CollecTRI, DoRothEA, GEREDB, TRRUST; PMID 1991301, 8428579, 8895520
- HLA-B (major histocompatibility complex, class I, B): CollecTRI, DoRothEA, TRRUST; PMID 8895520
- HLA-C (major histocompatibility complex, class I, C): CollecTRI, DoRothEA, TRRUST; PMID 8895520
- HLA-E (major histocompatibility complex, class I, E): CollecTRI, DoRothEA, ExTRI, NTNU.Curated, TRRUST; PMID 8428579, 8895520
- HLA-F (major histocompatibility complex, class I, F): CollecTRI, DoRothEA, TRRUST; PMID 8895520
- HLA-G (major histocompatibility complex, class I, G): CollecTRI, DoRothEA, TRRUST; PMID 8895520
- HMGA1 (high mobility group AT-hook 1): TRRUST; PMID 16166307
- HMGA2 (high mobility group AT-hook 2): CollecTRI, DoRothEA, HTRI, HTRIdb; PMID 16093321
- HSD17B7 (hydroxysteroid 17-beta dehydrogenase 7): CollecTRI, DoRothEA, HTRI, HTRIdb; PMID 16093321
- ICAM5 (intercellular adhesion molecule 5): CollecTRI, DoRothEA, HTRI, HTRIdb; PMID 16093321
- ID2 (inhibitor of DNA binding 2): CollecTRI, DoRothEA, ReMap, TRRUST; PMID 12670915
- IFNG (interferon gamma): CollecTRI, DoRothEA, TRRUST; PMID 9570357
- ITPR2 (inositol 1,4,5-trisphosphate receptor type 2): CollecTRI, DoRothEA, HTRI, HTRIdb; PMID 16093321
- LRRN3 (leucine rich repeat neuronal 3): CollecTRI, DoRothEA, ExTRI, NTNU.Curated, TRRUST; PMID 21908575
- MAD1L1 (mitotic arrest deficient 1 like 1): CollecTRI, DoRothEA, HTRI, HTRIdb, ReMap; PMID 16093321
- MAP3K20 (mitogen-activated protein kinase kinase kinase 20): DoRothEA, HTRIdb; PMID 16093321
- MCM10 (minichromosome maintenance 10 replication initiation factor): CollecTRI, DoRothEA, TRRUST; PMID 17826980
- MCM2 (minichromosome maintenance complex component 2): CollecTRI, DoRothEA, DoRothEA-A, HTRI, HTRIdb, TRRUST; PMID 17826980
- MCM3 (minichromosome maintenance complex component 3): CollecTRI, DoRothEA, DoRothEA-A, HTRI, HTRIdb, TRRUST; PMID 17826980
- MCM4 (minichromosome maintenance complex component 4): CollecTRI, DoRothEA, DoRothEA-A, HTRI, HTRIdb, TRRUST; PMID 17826980
- MCM5 (minichromosome maintenance complex component 5): CollecTRI, DoRothEA, DoRothEA-A, HTRI, HTRIdb, TRRUST; PMID 17826980
- MCM6 (minichromosome maintenance complex component 6): CollecTRI, DoRothEA, DoRothEA-A, HTRI, HTRIdb, TRRUST; PMID 17826980
- MCM7 (minichromosome maintenance complex component 7): CollecTRI, DoRothEA, DoRothEA-A, HTRI, HTRIdb, TRRUST; PMID 15668898, 17826980
- MCM8 (minichromosome maintenance 8 homologous recombination repair factor): CollecTRI, DoRothEA, DoRothEA-A, HTRI, HTRIdb, TRRUST; PMID 17826980
- MDM2 (MDM2 proto-oncogene): CollecTRI, DoRothEA, DoRothEA-A, ExTRI, HTRI, HTRIdb, IntAct, NTNU.Curated, TRRUST; PMID 15644444, 15917661, 15927364, 19649205
- MEF2A (myocyte enhancer factor 2A): CollecTRI, DoRothEA, HTRI, HTRIdb; PMID 16093321
- MLH3 (mutL homolog 3): CollecTRI, DoRothEA, HTRI, HTRIdb; PMID 16093321
- MMS19 (MMS19 cytosolic iron-sulfur assembly component): CollecTRI, DoRothEA, HTRI, HTRIdb; PMID 16093321
- MRE11 (MRE11 double strand break repair nuclease): CollecTRI, DoRothEA, HTRI, HTRIdb; PMID 16093321
- MRPS17 (mitochondrial ribosomal protein S17): CollecTRI, DoRothEA, HTRI, HTRIdb; PMID 16093321
- MXI1 (MAX interactor 1, dimerization protein): CollecTRI, DoRothEA, ExTRI, NTNU.Curated, ReMap, TRRUST; PMID 24403858
- MYBL2 (MYB proto-oncogene like 2): CollecTRI, DoRothEA, TRRUST; PMID 21304178
- NBN (nibrin): CollecTRI, DoRothEA, HTRI, HTRIdb; PMID 16093321
- NDRG1 (N-myc downstream regulated 1): CollecTRI, DoRothEA, ExTRI, IntAct, NTNU.Curated, TRRUST; PMID 10381566, 11936845, 14734473, 18455888, 19322780, 23554972, 23899187
- NES (nestin): CollecTRI, DoRothEA, DoRothEA-A, ExTRI, GEREDB, HTRI, HTRIdb, NTNU.Curated, TRRUST; PMID 15117961
- NGFR (nerve growth factor receptor): CollecTRI, DoRothEA, ExTRI, NTNU.Curated, TRRUST; PMID 21123453
- NTRK1 (neurotrophic receptor tyrosine kinase 1): CollecTRI, DoRothEA, ExTRI, GEREDB, NTNU.Curated, TRRUST; PMID 11107132, 21123453
- OASL (2'-5'-oligoadenylate synthetase like): CollecTRI, DoRothEA, HTRI, HTRIdb; PMID 16093321
- PDGFRB (platelet derived growth factor receptor beta): CollecTRI, DoRothEA, HTRI, HTRIdb, ReMap; PMID 16093321
- PHB1 (prohibitin 1): CollecTRI, DoRothEA, HTRI, HTRIdb; PMID 16093321
- PKIG (cAMP-dependent protein kinase inhibitor gamma): CollecTRI, DoRothEA, HTRI, HTRIdb; PMID 16093321
- PPP2R2C (protein phosphatase 2 regulatory subunit Bgamma): CollecTRI, DoRothEA, HOCOMOCO, HTRI, HTRIdb; PMID 16093321
- PRLHR (prolactin releasing hormone receptor): CollecTRI, DoRothEA, HTRI, HTRIdb; PMID 16093321
- PTPRT (protein tyrosine phosphatase receptor type T): CollecTRI, DoRothEA, HTRI, HTRIdb; PMID 16093321
- RGS14 (regulator of G protein signaling 14): CollecTRI, DoRothEA, HTRI, HTRIdb; PMID 16093321
- SDR42E1 (short chain dehydrogenase/reductase family 42E, member 1): CollecTRI, DoRothEA, HTRI, HTRIdb; PMID 16093321
- SKP2 (S-phase kinase associated protein 2): CollecTRI, DoRothEA, ExTRI, NTNU.Curated, TRRUST; PMID 17495526, 20424123
- SLC1A2 (solute carrier family 1 member 2): CollecTRI, DoRothEA, ExTRI, HTRI, HTRIdb, NTNU.Curated; PMID 15660126, 16093321
- SLC25A19 (solute carrier family 25 member 19): CollecTRI, DoRothEA, HTRI, HTRIdb; PMID 16093321
- SLC35A4 (solute carrier family 35 member A4): CollecTRI, DoRothEA, HTRI, HTRIdb; PMID 16093321
- SRGAP2 (SLIT-ROBO Rho GTPase activating protein 2): CollecTRI, DoRothEA, HTRI, HTRIdb; PMID 16093321
- SSH1 (slingshot protein phosphatase 1): CollecTRI, DoRothEA, HTRI, HTRIdb; PMID 16093321
- TJP1 (tight junction protein 1): CollecTRI, DoRothEA, HTRI, HTRIdb; PMID 16093321
- TP53 (tumor protein p53): CollecTRI, DoRothEA, DoRothEA-A, ExTRI, GEREDB, HTRI, HTRIdb, NTNU.Curated, TRRUST; PMID 10050884, 11107122, 19885598, 20145147, 20811720, 21862876
- TP53INP1 (tumor protein p53 inducible nuclear protein 1): CollecTRI, DoRothEA, TRRUST; PMID 17495526
- TREX2 (three prime repair exonuclease 2): CollecTRI, DoRothEA, HTRI, HTRIdb; PMID 16093321
- UVRAG (UV radiation resistance associated): CollecTRI, DoRothEA, HTRI, HTRIdb; PMID 16093321
- WWC1 (WW and C2 domain containing 1): CollecTRI, DoRothEA, HTRI, HTRIdb, ReMap; PMID 16093321
- XRCC2 (X-ray repair cross complementing 2): CollecTRI, DoRothEA, HTRI, HTRIdb; PMID 16093321
- XRCC3 (X-ray repair cross complementing 3): CollecTRI, DoRothEA, HTRI, HTRIdb; PMID 16093321
